Pathway figure: Three basic mechanisms of Hedgehog constitutive activation in cancer
Paper: The Hedgehog signalling pathway in breast development, carcinogenesis and cancer therapy. Mun Hui, et al. Breast Cancer Res. 2013;15(2):203-203. PMC3672663, F2

Caption: Three basic mechanisms of Hedgehog constitutive activation in cancer. 1. Hedgehog (Hh) ligand-independent signalling observed in basal cell carcinoma, medulloblastoma and rhabdomyosarcoma is caused by inactivating mutations in the Ptch1 gene (red asterisk) or activating Smo mutations (yellow star). It leads to the constitutive activation and transcription of the Hh target genes even in the absence of Hh ligand. 2. Hh ligand-dependent autocrine/juxtacrine activation observed in melanoma and lung cancers is associated with an over-expression of Hh ligand by the neoplastic cells, leading to a cell-autonomous stimulation. 3. Hh ligand-dependent paracrine activation is due to the over-secretion of Hh ligand by the non-malignant stromal (A) or the neoplastic cells (B). In the basal-like subtype of breast cancer, a crucial paracrine mode of canonical Hh signalling has been described by our group: the epithelial tumour cells secrete Hh ligand, leading to Hh pathway activation by the stroma. Stromal cells produce unknown additional growth or survival signals within the microenvironment that promote tumourigenesis (B). GLI, Glioma-associated oncoprotein.
